# MCM4 (minichromosome maintenance complex component 4)

Organism: Homo sapiens
Source: PhosphoSitePlus regulatory sites

Modified sites with a known effect (6):
- T7 phosphorylation: _MSSPAStPSRRGSR | function: activity, inhibited | PMID 12714602
- T19 phosphorylation: GSRRGRAtPAQTPRS | function: activity, inhibited | PMID 12714602
- S32 phosphorylation: RSEDARSsPSQRRRG | function: activity, inhibited | PMID 12714602
- S54 phosphorylation: ELQPMPTsPGVDLQS | function: activity, inhibited | PMID 12714602
- T110 phosphorylation: PRSGVRGtPVRQRPD | function: activity, inhibited | PMID 12714602
- K216 monomethylation: NVNCEHIkSFDKNLY | domain MCM_N | function: molecular association, regulation | protein binding: L3MBTL iso4 (induced) | PMID 23583077

Protein type: DNA replication; EC 3.6.4.12
UniProt: P33991
